Complex: Chrm1-CHRM2 complex
Organism: Mammalia
Source: CORUM 5.0

Subunits:
- CHRM2
- Chrm1